Signaling by NOTCH2

Organism: Homo sapiens
Source: Reactome R-HSA-1980145; GO: Notch signaling pathway (GO:0007219)

NOTCH2 is activated by binding Delta-like and Jagged ligands (DLL/JAG) expressed in trans on neighboring cells (Shimizu et al. 1999, Shimizu et al. 2000, Hicks et al. 2000, Ji et al. 2004). In trans ligand-receptor binding is followed by ADAM10 mediated (Gibb et al. 2010, Shimizu et al. 2000) and gamma secretase complex mediated cleavage of NOTCH2 (Saxena et al. 2001, De Strooper et al. 1999), resulting in the release of the intracellular domain of NOTCH2, NICD2, into the cytosol. NICD2 traffics to the nucleus where it acts as a transcriptional regulator. For a recent review of the cannonical NOTCH signaling, please refer to Kopan and Ilagan 2009, D'Souza et al. 2010, Kovall and Blacklow 2010. CNTN1 (contactin 1), a protein involved in oligodendrocyte maturation (Hu et al. 2003) and MDK (midkine) (Huang et al. 2008, Gungor et al. 2011), which plays an important role in epithelial-to-mesenchymal transition, can also bind NOTCH2 and activate NOTCH2 signaling.
In the nucleus, NICD2 forms a complex with RBPJ (CBF1, CSL) and MAML (mastermind). The NICD2:RBPJ:MAML complex activates transcription from RBPJ binding promoter elements (RBEs) (Wu et al. 2000). NOTCH2 coactivator complexes directly stimulate transcription of HES1 and HES5 genes (Shimizu et al. 2002), both of which are known NOTCH1 targets. NOTCH2 but not NOTCH1 coactivator complexes, stimulate FCER2 transcription. Overexpression of FCER2 (CD23A) is a hallmark of B-cell chronic lymphocytic leukemia (B-CLL) and correlates with the malfunction of apoptosis, which is thought be an underlying mechanism of B-CLL development (Hubmann et al. 2002). NOTCH2 coactivator complexes together with CREBP1 and EP300 stimulate transcription of GZMB (granzyme B), which is important for the cytotoxic function of CD8+ T cells (Maekawa et al. 2008).
NOTCH2 gene expression is differentially regulated during human B-cell development, with NOTCH2 transcripts appearing at late developmental stages (Bertrand et al. 2000).
NOTCH2 mutations are a rare cause of Alagille syndrome (AGS). AGS is a dominant congenital multisystem disorder characterized mainly by hepatic bile duct abnormalities. Craniofacial, heart and kidney abnormalities are also frequently observed in the Alagille spectrum (Alagille et al. 1975). AGS is predominantly caused by mutations in JAG1, a NOTCH2 ligand (Oda et al. 1997, Li et al. 1997), but it can also be caused by mutations in NOTCH2 (McDaniell et al. 2006).
Hajdu-Cheney syndrome, an autosomal dominant disorder characterized by severe and progressive bone loss, is caused by NOTCH2 mutations that result in premature C-terminal NOTCH2 truncation, probably leading to increased NOTCH2 signaling (Simpson et al. 2011, Isidor et al. 2011, Majewski et al. 2011).
PMID: 20156974, 11518718, 19379690, 15569487, 21681853, 10958687, 16773578, 10551863, 10206645, 18469519, 21378985, 10934472, 9207788, 9207787, 11986231, 803282, 21632553, 21378989, 18724371, 14567914, 11866432, 11101851, 20816393, 20816392, 11187898

Parent pathway: Signaling by NOTCH
Sub-pathways:
- NOTCH2 intracellular domain regulates transcription
- NOTCH2 Activation and Transmission of Signal to the Nucleus

Participating genes (sub-pathways included) (36): ADAM10, APH1A, APH1B, CNTN1, CREB1, DLL1, DLL4, EP300, FCER2, GZMB, HES1, HES5, JAG1, JAG2, MAML1, MAML2, MAML3, MAMLD1, MDK, MIB1, MIB2, NCSTN, NEURL1, NEURL1B, NOTCH2, NOTCH2NLA, NOTCH2NLB, NOTCH2NLC, PSEN1, PSEN2, PSENEN, RBPJ, RPS27A, UBA52, UBB, UBC